Complex: Amfr-Vcp-Ubxn1-Ngly1-Rad23b complex
Species: Mus musculus
Database: CORUM
Synonyms: Amfr-p97-Y33K-PNGase-Mhr23b complex
Functions: ERAD pathway
Cell line: COS1 cells
Purification: pull down
Reference: PMID 16709668

Subunits (5):
- Amfr (autocrine motility factor receptor): E3 ubiquitin-protein ligase AMFR
- Ngly1 (N-glycanase 1): Peptide-N(4)-(N-acetyl-beta-glucosaminyl)asparagine amidase
- Rad23b (RAD23 homolog B, nucleotide excision repair protein): UV excision repair protein RAD23 homolog B
- Ubxn1 (UBX domain protein 1): UBX domain-containing protein 1
- Vcp (valosin containing protein): Transitional endoplasmic reticulum ATPase
